Relations of Homo sapiens SFN in PhosphoSitePlus, through Pathway Commons

SFN has its phosphorylation controlled by MAPK8 [PMID 15071501, 16009721, 16200196, 26147002].